Automatic matches of the figure's words to Homo sapiens gene names (unchecked): POMC, AGRP, LEPR, STAT3, MC4R, ADCY3

Caption: Leptin signaling modulates appetite through primary cilia. The arcuate nucleus is composed of different types of ciliated neurons, including anorexigenic neurons expressing POMC and orexigenic neurons expressing AgRP. If leptin binds to its receptor in ciliated neurons, the transcription of POMC and AgRP is increased and decreased, respectively, through the JAK‐STAT3 pathway. αMSH, cleaved from POMC, also acts as the anorexigenic neuropeptide. MC4R, a common receptor for αMSH and AgRP, and ADCY3 are localized in ciliated PVN neurons expressing SIM1. αMSH and AgRP activate and inhibit MC4R, respectively. ADCY3 is bound to Gs in primary cilia. Inhibition of Gs in SIM1‐expressing neurons is sufficient to cause obesity.
Paper: Primary Cilia as Signaling Hubs in Health and Disease. Yuhei Nishimura, et al. Adv Sci (Weinh). 2019 Jan 9;6(1):1801138. PMC6325590, F6
Pathway figure: Leptin signaling modulates appetite through primary cilia
